Organism: Homo sapiens
Category: Drug Action

## Compounds and other labels in the diagram
Flutamide

Pathway: Flutamide Drug Metabolism Action Pathway (PW144621)